MNXR161946: Phospholipid: diacylglycerol acyltransferase (16:0/20:5(5Z,8Z,11Z,14Z,17Z)/18:3(6Z,9Z,12Z))

Reaction: 1,2-Diacyl-sn-glycerol(16:0/20:5(5Z,8Z,11Z,14Z,17Z)) (MNXM1091517) + Phosphatidylethanolamine(22:6(4Z,7Z,10Z,13Z,16Z,19Z)/18:3(6Z,9Z,12Z)) (MNXM1093918) = 1-22:6(4Z,7Z,10Z,13Z,16Z,19Z)-2-lysophosphatidylethanolamine (MNXM1091658) + Triacylglycerol (16:0/20:5(5Z,8Z,11Z,14Z,17Z)/18:3(6Z,9Z,12Z)) (MNXM1094182)
Not balanced or not checked.
Compounds:
- 1,2-Diacyl-sn-glycerol(16:0/20:5(5Z,8Z,11Z,14Z,17Z)) (MNXM1091517; biggM:12dgr160205n3)
- Phosphatidylethanolamine(22:6(4Z,7Z,10Z,13Z,16Z,19Z)/18:3(6Z,9Z,12Z)) (MNXM1093918; biggM:pe226n3183n6)
- 1-22:6(4Z,7Z,10Z,13Z,16Z,19Z)-2-lysophosphatidylethanolamine (MNXM1091658; biggM:1agpe226)
- Triacylglycerol (16:0/20:5(5Z,8Z,11Z,14Z,17Z)/18:3(6Z,9Z,12Z)) (MNXM1094182; biggM:tag160205n3183n6)

The same reaction in each source database:
- BiGG PLDAGAT_PALM_EPA_GLNA_PE_16_c (Phospholipid: diacylglycerol acyltransferase (16:0/20:5(5Z,8Z,11Z,14Z,17Z)/18:3(6Z,9Z,12Z))): 1-22:6(4Z,7Z,10Z,13Z,16Z,19Z)-2-lysophosphatidylethanolamine + Triacylglycerol (16:0/20:5(5Z,8Z,11Z,14Z,17Z)/18:3(6Z,9Z,12Z)) = 1,2-Diacyl-sn-glycerol(16:0/20:5(5Z,8Z,11Z,14Z,17Z)) + Phosphatidylethanolamine(22:6(4Z,7Z,10Z,13Z,16Z,19Z)/18:3(6Z,9Z,12Z))
